RHEA:46948: GTP + S-adenosyl-L-methionine = N(7)-methyl-GTP + S-adenosyl-L-homocysteine

Left side:
- GTP [GTP(4−)]: CHEBI:37565; formula C10H12N5O14P3, charge -4; SMILES Nc1nc2c(ncn2[C@@H]2O[C@H](COP(=O)([O-])OP(=O)([O-])OP(=O)([O-])[O-])[C@@H](O)[C@H]2O)c(=O)[nH]1
- S-adenosyl-L-methionine [S-adenosyl-L-methionine zwitterion]: CHEBI:59789; formula C15H23N6O5S, charge 1; SMILES C[S+](CC[C@H]([NH3+])C(=O)[O-])C[C@H]1O[C@@H](n2cnc3c(N)ncnc32)[C@H](O)[C@@H]1O
Right side:
- N(7)-methyl-GTP [7-methyl-GTP(3−)]: CHEBI:87133; formula C11H15N5O14P3, charge -3; SMILES C[n+]1cn([C@@H]2O[C@H](COP(=O)([O-])OP(=O)([O-])OP(=O)([O-])[O-])[C@@H](O)[C@H]2O)c2nc(N)[nH]c(=O)c21
- S-adenosyl-L-homocysteine [S-adenosyl-L-homocysteine zwitterion]: CHEBI:57856; formula C14H20N6O5S, charge 0; SMILES Nc1ncnc2c1ncn2[C@@H]1O[C@H](CSCC[C@H]([NH3+])C(=O)[O-])[C@@H](O)[C@H]1O
Reaction SMILES (left to right): NC1=NC2=C(N=CN2[C@@H]2O[C@H](COP(=O)([O-])OP(=O)([O-])OP(=O)([O-])[O-])[C@@H](O)[C@H]2O)C(=O)N1.C[S+](CC[C@H]([NH3+])C(=O)[O-])C[C@H]1O[C@@H](N2C=NC3=C2N=CN=C3N)[C@H](O)[C@@H]1O>>C[N+]1=CN([C@@H]2O[C@H](COP(=O)([O-])OP(=O)([O-])OP(=O)([O-])[O-])[C@@H](O)[C@H]2O)C2=C1C(=O)NC(N)=N2.NC1=NC=NC2=C1N=CN2[C@@H]1O[C@H](CSCC[C@H]([NH3+])C(=O)[O-])[C@@H](O)[C@H]1O
Status: approved, chemically balanced.

Enzymes curated in Swiss-Prot (43 proteins, 43 organisms):
- Hepatitis E virus genotype 1 (isolate Human/China/HeBei/1987) (HEV): ORF1, Non-structural polyprotein pORF1 (Q81862; physiological direction left-to-right; experimental; PMID:35268608)
- Venezuelan equine encephalitis virus (strain P676) (VEEV): Polyprotein P1234 (P36328; experimental; PMID:26041283)
- Venezuelan equine encephalitis virus (strain Trinidad donkey) (VEEV): Polyprotein P1234 (P27282; experimental; PMID:26041283)
- Alphavirus salmon subtype 1 (SAV1) (Salmon pancreas disease virus subtype 1): Polyprotein P1234 (Q8JJX1; by similarity)
- Alphavirus salmon subtype 2 (SAV2) (Sleeping disease virus): Polyprotein P1234 (Q8QL53; by similarity)
- Aura virus (AURAV): Polyprotein P1234 (Q86924; by similarity)
- Avian hepatitis E virus (isolate Chicken/California/Meng) (AHEV): ORF1, Non-structural polyprotein pORF1 (Q6QLN1; physiological direction left-to-right; by similarity)
- Barmah forest virus (BFV): Polyprotein P1234 (P87515; by similarity)
- Bebaru virus (BEBV): Polyprotein P1234 (H6STZ4; by similarity)
- Buggy Creek virus (BUGCV): Polyprotein P1234 (H6STZ6; by similarity)
- Chikungunya virus (strain 37997) (CHIKV): Polyprotein P1234 (Q5XXP4; by similarity)
- Chikungunya virus (strain S27-African prototype) (CHIKV): Polyprotein P1234 (Q8JUX6; by similarity)
- Eastern equine encephalitis virus (EEEV) (Eastern equine encephalomyelitis virus): Polyprotein P1234 (Q66580; by similarity)
- Eastern equine encephalitis virus (strain Florida 91-469) (EEEV) (Eastern equine encephalomyelitis virus): Polyprotein P1234 (Q4QXJ8; by similarity)
- Eastern equine encephalitis virus (strain PE-0.0155) (EEEV) (Eastern equine encephalomyelitis virus): Polyprotein P1234 (Q306W6; by similarity)
- Eastern equine encephalitis virus (strain PE-3.0815) (EEEV) (Eastern equine encephalomyelitis virus): Polyprotein P1234 (Q306W8; by similarity)
- Eilat virus (EILV): Polyprotein P1234 (J9U6E6; by similarity)
- Getah virus (GETV): Polyprotein P1234 (Q5Y389; by similarity)
- Hepatitis E virus genotype 1 (isolate Human/Burma) (HEV-1): ORF1, Non-structural polyprotein pORF1 (P29324; physiological direction left-to-right; by similarity)
- Hepatitis E virus genotype 1 (isolate Human/India/Hyderabad) (HEV-1): ORF1, Non-structural polyprotein pORF1 (Q9WC28; physiological direction left-to-right; by similarity)
- Hepatitis E virus genotype 1 (isolate Human/Myanmar/HEVNE8L) (HEV-1): ORF1, Non-structural polyprotein pORF1 (Q04610; physiological direction left-to-right; by similarity)
- Hepatitis E virus genotype 1 (isolate Human/Pakistan/Sar-55) (HEV-1): ORF1, Non-structural polyprotein pORF1 (P33424; physiological direction left-to-right; by similarity)
- Hepatitis E virus genotype 2 (isolate Human/Mexico) (HEV-2): ORF1, Non-structural polyprotein pORF1 (Q03495; physiological direction left-to-right; by similarity)
- Hepatitis E virus genotype 3 (isolate Human/United States/US2) (HEV-3): ORF1, Non-structural polyprotein pORF1 (Q9YLR1; physiological direction left-to-right; by similarity)
- Hepatitis E virus genotype 3 (isolate Swine/United States/swUS1) (HEV-3) (Hepatitis E virus genotype 3 (isolate Swine/United States/Meng)): ORF1, Non-structural polyprotein pORF1 (Q6J8G2; physiological direction left-to-right; by similarity)
- Hepatitis E virus genotype 4 (isolate Human/China/T1) (HEV-4) (Hepatitis E virus genotype 4 (isolate Human/China/Ct1)): ORF1, Non-structural polyprotein pORF1 (Q9IVZ9; physiological direction left-to-right; by similarity)
- Mayaro virus (strain Brazil) (MAYV): Polyprotein P1234 (Q8QZ73; by similarity)
- Ndumu virus (NDUV): Polyprotein P1234 (H6SU00; by similarity)
- O'nyong-nyong virus (strain Gulu) (ONNV): Polyprotein P1234 (P13886; by similarity)
- O'nyong-nyong virus (strain Igbo Ora) (ONNV) (Igbo Ora virus): Polyprotein P1234 (O90370; by similarity)
- O'nyong-nyong virus (strain SG650) (ONNV): Polyprotein P1234 (O90368; by similarity)
- Ross river virus (strain NB5092) (RRV): Polyprotein P1234 (P13887; by similarity)
- Ross river virus (strain T48) (RRV): Polyprotein nsP1234 (P13888; by similarity)
- Sagiyama virus (SAGV): Polyprotein P1234 (Q9JGL0; by similarity)
- Semliki forest virus (SFV): Polyprotein P1234 (P08411; by similarity)
- Sindbis virus (SINV): Polyprotein P1234 (P03317; by similarity)
- Sindbis virus subtype Ockelbo (strain Edsbyn 82-5) (OCKV) (Ockelbo virus): Polyprotein P1234 (P27283; by similarity)
- Southern elephant seal virus (SESV): Polyprotein P1234 (H6SU02; by similarity)
- Venezuelan equine encephalitis virus (VEEV): Polyprotein P1234 (Q8V294; by similarity)
- Venezuelan equine encephalitis virus (strain 3880) (VEEV): Polyprotein P1234 (P36327; by similarity)
- Venezuelan equine encephalitis virus (strain Mena II) (VEEV): Polyprotein P1234 (Q9WJC7; by similarity)
- Western equine encephalitis virus (WEEV): Polyprotein P1234 (P13896; by similarity)
- Whataroa virus (WHATV): Polyprotein P1234 (H6SU08; by similarity)

Literature: PMID:26041283, PMID:35268608, PMID:7831320, PMID:21693190
